EC 1.1.99.13: glucoside 3-dehydrogenase (acceptor) (BRENDA) (part 1 of 2)
Synonyms: D-aldohexopyranoside dehydrogenase, D-aldohexoside:(acceptor) 3-oxidoreductase, D-glucoside 3-dehydrogenase, G3DH, glucose 3-dehydrogenase, glucoside 3-dehydrogenase, hexopyranoside-cytochrome c oxidoreductase, thuA, thuB
BRENDA pathways: metabolism of disaccharids
KEGG pathways: Starch and sucrose metabolism

Protein in Agrobacterium tumefaciens: studied in [Hayano 1967, Chern 1974]; strain ATCC 143 [Van Beeumen 1975]; strain NT1, corresponded to strain 58 cured of pTiC58 [Schuerman 1997]
Natural substrates and products in Agrobacterium tumefaciens: aldohexosides + acceptor -> ? (reaction in sugar metabolism) [Hayano 1967]
Substrates and products in Agrobacterium tumefaciens: 2-deoxy-D-glucose + acceptor -> 2-deoxy-3-dehydro-D-glucose + reduced acceptor [Hayano 1967, Van Beeumen 1975]; alpha-methyl-D-glucoside + acceptor -> 3-keto-alpha-methyl-glucoside + reduced acceptor [Hayano 1967, Van Beeumen 1975]; beta-melibiose + acceptor -> ? [Hayano 1967, Van Beeumen 1975]; cellobiose + acceptor -> ? [Hayano 1967, Van Beeumen 1975, Schuerman 1997]; D-galactose + acceptor -> 3-dehydro-D-galactose + reduced acceptor [Hayano 1967, Van Beeumen 1975]; D-galactosides + acceptor -> 3-ketogalactosides + reduced acceptor [Hayano 1967]; D-glucosamine + acceptor -> 3-dehydro-D-glucosamine + reduced acceptor [Hayano 1967, Van Beeumen 1975]; D-glucose + acceptor -> 3-ketoglucose + reduced acceptor (product: D-ribohexos-3-ulose) [Hayano 1967]; D-glucose 1-phosphate + acceptor -> 3-keto-D-glucose 1-phosphate + reduced acceptor (not D-glucose 6-phosphate) [Hayano 1967]; D-glucosides + acceptor -> 3-ketoglucosides + reduced acceptor (react more rapidly than galactosides, aldopentoses and methylpentoses are no substrates) [Hayano 1967]; D-sorbitol + acceptor -> ? [Hayano 1967]; lactose + acceptor -> ? [Hayano 1967, Van Beeumen 1975, Schuerman 1997]; maltose + acceptor -> ? [Hayano 1967, Van Beeumen 1975]; raffinose + acceptor -> ? [Hayano 1967, Van Beeumen 1975]; salicin + acceptor -> ? [Hayano 1967]; sucrose + acceptor -> 3-dehydro-alpha-D-glucosyl-beta-D-fructofuranoside + reduced acceptor (product: 3-ketosucrose, alpha-D-ribo-hexopyranosyl-3-ulose-beta-fructofuranoside) [Hayano 1967]; trehalose + acceptor -> ? [Hayano 1967, Van Beeumen 1975, Schuerman 1997]; UDP-glucose + acceptor -> UDP-3-dehydro-D-glucose + reduced acceptor [Hayano 1967]; 2-deoxy-D-galactose + acceptor -> 2-deoxy-3-dehydro-D-galactose + reduced acceptor [Van Beeumen 1975]; anhydro-1,6-D-glucose + acceptor -> ? [Van Beeumen 1975]; cellobionate + acceptor -> ? [Van Beeumen 1975]; D-glucose + acceptor -> 3-ketoglucose + reduced acceptor [Van Beeumen 1975]; D-glucose 1-phosphate + acceptor -> 3-keto-D-glucose 1-phosphate + reduced acceptor [Van Beeumen 1975]; D-mannose + acceptor -> 3-dehydro-D-mannose + reduced acceptor [Van Beeumen 1975]; lactobionate + acceptor -> ? [Van Beeumen 1975]; lactulose + acceptor -> ? [Van Beeumen 1975, Schuerman 1997]; leucrose + acceptor -> ? [Van Beeumen 1975]; maltobionate + acceptor -> ? [Van Beeumen 1975]; melezitose + acceptor -> ? [Van Beeumen 1975]; methyl-beta-D-glucose + acceptor -> 3-keto-methyl-beta-D-glucose + reduced acceptor [Van Beeumen 1975]
Substrates and products in Agrobacterium tumefaciens: methyl-beta-thiogalactose + acceptor -> 3-dehydro-methyl-beta-D-thiogalactose + reduced acceptor [Van Beeumen 1975]; p-arbutine + acceptor -> ? [Van Beeumen 1975]; sucrose + acceptor -> 3-dehydro-alpha-D-glucosyl-beta-D-fructofuranoside + reduced acceptor (2,6-dichlorophenolindophenol as electron acceptor) [Van Beeumen 1975, Chern 1974]; sucrose + acceptor -> 3-dehydro-alpha-D-glucosyl-beta-D-fructofuranoside + reduced acceptor (ferricyanide as electron acceptor) [Van Beeumen 1975]; sucrose + acceptor -> 3-dehydro-alpha-D-glucosyl-beta-D-fructofuranoside + reduced acceptor (cytochrome c from heart muscle as electron acceptor) [Van Beeumen 1975]; sucrose + acceptor -> 3-dehydro-alpha-D-glucosyl-beta-D-fructofuranoside + reduced acceptor (electron acceptor phenazine methosulfate) [Van Beeumen 1975, Chern 1974]; sucrose + acceptor -> 3-dehydro-alpha-D-glucosyl-beta-D-fructofuranoside + reduced acceptor [Schuerman 1997]
Cofactors in Agrobacterium tumefaciens: FAD (flavoprotein) [Hayano 1967, Chern 1974]; FAD [Van Beeumen 1975]
Activators (+) in Agrobacterium tumefaciens: Atabrine (activation at acidic pH-values) [Hayano 1967]
Inhibitors (-) in Agrobacterium tumefaciens: Ca2+ (complete) [Hayano 1967]; Cu2+ [Hayano 1967]; L-arabinose (slight) [Hayano 1967]; Ca2+ (not) [Van Beeumen 1975]; cyanide (70% inhibition at high concentration) [Van Beeumen 1975]; not: N3-, CO, EDTA [Van Beeumen 1975]
KM in Agrobacterium tumefaciens: 0.016 mM for D-glucose [Hayano 1967]; 0.038 mM for sucrose [Hayano 1967]; 0.2 mM for cellobiose [Van Beeumen 1975]; 0.21 mM for Lactobionate [Van Beeumen 1975]; 0.36 mM for Maltobionate [Van Beeumen 1975]; 1.7 mM for lactose [Van Beeumen 1975]; 2.8 mM for D-maltose [Van Beeumen 1975]; 2.9 mM for D-glucose [Van Beeumen 1975]; 4.1 mM for sucrose [Van Beeumen 1975]; 25 mM for D-galactose [Van Beeumen 1975]
Localisation in Agrobacterium tumefaciens: cytoplasm [Hayano 1967, Van Beeumen 1975]; periplasm [Chern 1974]
Subunits in Agrobacterium tumefaciens: monomer (1 * 68000, SDS-PAGE) [Chern 1974]
Molecular weight in Agrobacterium tumefaciens: 73000 Da (gel filtration) [Van Beeumen 1975]; 85000 Da (low speed sedimentation) [Van Beeumen 1975]; 65000 Da (gel filtration) [Chern 1974]; 68000 Da (1 * 68000, SDS-PAGE) [Chern 1974]
pH optimum in Agrobacterium tumefaciens: 6-6.7 [Hayano 1967]; 6 (lactose with 2,6-dichlorphenolindophenol as acceptor) [Van Beeumen 1975]; 7 (lactose with cytochrome c as acceptor) [Van Beeumen 1975]; 8 (lactose with phenazine methosulfate as acceptor) [Van Beeumen 1975]
pH range in Agrobacterium tumefaciens: 5.2-7.2 (85% of maximal activity at pH 5.2 and 7.2) [Hayano 1967]
Temperature optimum in Agrobacterium tumefaciens: 20 °C (enzyme assay) [Hayano 1967]; 30 °C (enzyme assay) [Van Beeumen 1975]
pH stability in Agrobacterium tumefaciens: 6 (and below, labile, sucrose stabilizes) [Hayano 1967]; 7-9 (stable) [Hayano 1967]
Stability in Agrobacterium tumefaciens: sucrose protects against inactivation in acidic media [Hayano 1967]
Storage in Agrobacterium tumefaciens: -18°C, stable for 2 weeks under nitrogen [Van Beeumen 1975]; frozen, half-life 1 week [Van Beeumen 1975]
Cloning in Agrobacterium tumefaciens: genes of a 3-ketoglycoside pathway cloned and expressed in Escherichia coli [Schuerman 1997]
Purification in Agrobacterium tumefaciens: partially [Hayano 1967]
Names used in Agrobacterium tumefaciens: D-glucoside 3-dehydrogenase [Hayano 1967, Chern 1974, Schuerman 1997]; hexopyranoside-cytochrome c oxidoreductase [Van Beeumen 1975]

Protein in Sphingobacterium faecium: ZJF-D6 [Zhang 2014a]; ZJF-D6 CCTCC M 2013251 [Zhang 2014b]; A0A140CUL9 (ZJF-D6) [Zhang 2017]
Substrates and products in Sphingobacterium faecium: 2-deoxy-D-glucose + 2,6-dichlorophenolindophenol -> 3-dehydro-2-deoxy-D-glucose + reduced 2,6-dichlorophenolindophenol [Zhang 2014a]; alpha-methyl-D-glucoside + 2,6-dichlorophenolindophenol -> methyl 3-dehydro-alpha-D-glucoside + reduced 2,6-dichlorophenolindophenol [Zhang 2014a]; lactose + 2,6-dichlorophenolindophenol -> 4-O-beta-D-xylo-hexopyranosyl-4-ulose-beta-D-glucopyranose + reduced 2,6-dichlorophenolindophenol [Zhang 2014a]; sucrose + 2,6-dichlorophenolindophenol -> 3-dehydro-alpha-D-glucosyl-beta-D-fructofuranoside + reduced 2,6-dichlorophenolindophenol [Zhang 2014a, Zhang 2014b]; 2-deoxy-D-glucose + 2,6-dichlorophenolindophenol -> 3-dehydro-2-deoxy-D-glucose + reduced 2,6-dichlorophenolindophenol (21.5% activity compared to D-glucose) [Zhang 2014b]; alpha-methyl-D-glucoside + 2,6-dichlorophenolindophenol -> methyl 3-dehydro-alpha-D-glucoside + reduced 2,6-dichlorophenolindophenol (96% activity compared to D-glucose) [Zhang 2014b]; cellobiose + 2,6-dichlorophenolindophenol -> 4-O-beta-D-xylo-hexopyranosyl-3-ulose-beta-D-glucopyranose + reduced 2,6-dichlorophenolindophenol (97.4% activity compared to D-glucose) [Zhang 2014b]; D-fructose + 2,6-dichlorophenolindophenol -> ? (10.8% activity compared to D-glucose) [Zhang 2014b]; D-galactose + 2,6-dichlorophenolindophenol -> 3-dehydro-D-galactose + 2,6-dichlorophenolindophenol (63.5% activity compared to D-glucose) [Zhang 2014b]; D-glucose + 2,6-dichlorophenolindophenol -> 2-dehydro-D-glucose + reduced 2,6-dichlorophenolindophenol [Zhang 2014b]; D-xylose + 2,6-dichlorophenolindophenol -> ? (3.1% activity compared to D-glucose) [Zhang 2014b]; isomaltose + 2,6-dichlorophenolindophenol -> 6-O-alpha-D-xylo-hexopyranosyl-4-ulose-alpha-D-glucopyranose + reduced 2,6-dichlorophenolindophenol (55.5% activity compared to D-glucose) [Zhang 2014b]; L-arabinose + 2,6-dichlorophenolindophenol -> ? (4.4% activity compared to D-glucose) [Zhang 2014b]; lactose + 2,6-dichlorophenolindophenol -> 4-O-beta-D-xylo-hexopyranosyl-4-ulose-beta-D-glucopyranose + reduced 2,6-dichlorophenolindophenol (89.1% activity compared to D-glucose) [Zhang 2014b]; maltose + 2,6-dichlorophenolindophenol -> 4-O-alpha-D-ribo-hexopyranosyl-3-ulose-beta-D-glucopyranose + reduced 2,6-dichlorophenolindophenol (58% activity compared to D-glucose) [Zhang 2014b]; enzyme activity is low with L-arabinose and D-xylose, and with 3-O-methyl-D-glucose, D-mannitol, D-mannose, sucralose and D-sorbitol giving no activity [Zhang 2014b]
Substrates and products in Sphingobacterium faecium: sucrose + 2,6-dichlorophenolindophenol -> 3-dehydro-alpha-D-glucosyl-beta-D-fructofuranoside + reduced 2,6-dichlorophenolindophenol (46.5% activity compared to D-glucose) [Zhang 2014b]; trehalose + 2,6-dichlorophenolindophenol -> ? (63.8% activity compared to D-glucose) [Zhang 2014b]; validamine + 2,6-dichlorophenolindophenol -> ? (98.5% activity compared to D-glucose) [Zhang 2014b]; validamycin A + 2,6-dichlorophenolindophenol -> ? (28.1% activity compared to D-glucose) [Zhang 2014b]; validoxylamine A + 2,6-dichlorophenolindophenol -> ? (58.6% activity compared to D-glucose) [Zhang 2014b]; valienamine + 2,6-dichlorophenolindophenol -> ? (4.4% activity compared to D-glucose) [Zhang 2014b]; 2-deoxy-D-glucose + 2,6-dichlorophenolindophenol -> 3-dehydro-2-deoxy-D-glucose + reduced 2,6-dichlorophenolindophenol (43.2% activity compared to D-glucose) [Zhang 2017]; alpha-methyl-D-glucoside + 2,6-dichlorophenolindophenol -> methyl 3-dehydro-alpha-D-glucoside + reduced 2,6-dichlorophenolindophenol (98.8% activity compared to D-glucose) [Zhang 2017]; cellobiose + 2,6-dichlorophenolindophenol -> 4-O-beta-D-xylo-hexopyranosyl-3-ulose-beta-D-glucopyranose + reduced 2,6-dichlorophenolindophenol (105.9% activity compared to D-glucose) [Zhang 2017]; D-fructose + 2,6-dichlorophenolindophenol -> ? + reduced 2,6-dichlorophenolindophenol (36.5% activity compared to D-glucose) [Zhang 2017]; D-galactose + 2,6-dichlorophenolindophenol -> 3-dehydro-D-galactose + 2,6-dichlorophenolindophenol (76.5% activity compared to D-glucose) [Zhang 2017]; D-glucose + 2,6-dichlorophenolindophenol -> 3-dehydro-D-glucose + reduced 2,6-dichlorophenolindophenol (100% activity) [Zhang 2017]; D-mannose + 2,6-dichlorophenolindophenol -> 3-dehydro-D-mannose + reduced 2,6-dichlorophenolindophenol (2.3% activity compared to D-glucose) [Zhang 2017]; isomaltose + 2,6-dichlorophenolindophenol -> 6-O-alpha-D-xylo-hexopyranosyl-4-ulose-alpha-D-glucopyranose + reduced 2,6-dichlorophenolindophenol (109.4% activity compared to D-glucose) [Zhang 2017]; lactose + 2,6-dichlorophenolindophenol -> 4-O-beta-D-xylo-hexopyranosyl-4-ulose-beta-D-glucopyranose + reduced 2,6-dichlorophenolindophenol (113.5% activity compared to D-glucose) [Zhang 2017]; maltose + 2,6-dichlorophenolindophenol -> 4-O-alpha-D-ribo-hexopyranosyl-3-ulose-beta-D-glucopyranose + reduced 2,6-dichlorophenolindophenol (123.5% activity compared to D-glucose) [Zhang 2017]; N-p-nitrophenylvalidamine + 2,6-dichlorophenolindophenol -> N-p-nitrophenyl-3-ketovalidamine + reduced 2,6-dichlorophenolindophenol [Zhang 2017]
Substrates and products in Sphingobacterium faecium: sucrose + 2,6-dichlorophenolindophenol -> 3-dehydro-alpha-D-glucosyl-beta-D-fructofuranoside + reduced 2,6-dichlorophenolindophenol (96.8% activity compared to D-glucose) [Zhang 2017]; trehalose + 2,6-dichlorophenolindophenol -> ? + reduced 2,6-dichlorophenolindophenol (141.2% activity compared to D-glucose) [Zhang 2017]
Cofactors in Sphingobacterium faecium: FAD [Zhang 2014a, Zhang 2014b]
Metals and ions in Sphingobacterium faecium: Ba2+ (136.4% activity at 2 mM) [Zhang 2014b]; Co2+ (116.7% activity at 2 mM) [Zhang 2014b]; Mg2+ (107.3% activity at 2 mM) [Zhang 2014b]; Mn2+ (104.2% activity at 2 mM) [Zhang 2014b]; not influenced by K+ [Zhang 2014b]; Ni2+ (113.5% activity at 2 mM) [Zhang 2014b]
Activators (+) in Sphingobacterium faecium: EDTA (106.8% activity at 2 mM) [Zhang 2014b]
Inhibitors (-) in Sphingobacterium faecium: Ag+ (98.1% residual activity at 2 mM) [Zhang 2014b]; Ca2+ (78.2% residual activity at 2 mM) [Zhang 2014b]; Cd2+ (60.6% residual activity at 2 mM) [Zhang 2014b]; Cu2+ (38.5% residual activity at 2 mM) [Zhang 2014b]; Fe2+ (52.6% residual activity at 2 mM) [Zhang 2014b]; Hg2+ (complete inhibition at 2 mM) [Zhang 2014b]; Zn2+ (91.1% residual activity at 2 mM) [Zhang 2014b]
KM in Sphingobacterium faecium: 1.1 mM for D-glucose (at pH 6.0 and 25°C) [Zhang 2014b]; 1.7 mM for sucrose (at pH 6.0 and 25°C) [Zhang 2014b]; 2.1 mM for validoxylamine A (at pH 6.0 and 25°C) [Zhang 2014b]
Specific activity in Sphingobacterium faecium: 0.21 µmol/min/mg (crude enzyme, at pH 6.0 and 25°C) [Zhang 2014b]; 7.54 µmol/min/mg (after 35.71fold purification, at pH 6.0 and 25°C) [Zhang 2014b]; 0.4 µmol/min/mg (crude extract, at pH 7.6 and 30°C) [Zhang 2017]; 2.56 µmol/min/mg (after 6.41fold purification, at pH 7.6 and 30°C) [Zhang 2017]
Subunits in Sphingobacterium faecium: x * 63500, calculated from amino acid sequence [Zhang 2014b]; x * 62300, SDS-PAGE [Zhang 2014b]; x * 62900, calculated from amino acid sequence [Zhang 2017]
Molecular weight in Sphingobacterium faecium: 62300 Da [Zhang 2014b]; 63500 Da (x * 63500, calculated from amino acid sequence) [Zhang 2014b]; 62900 Da [Zhang 2017]
pH optimum in Sphingobacterium faecium: 7 [Zhang 2014a]; 6.2 [Zhang 2014b]; 7.6 [Zhang 2017]
pH range in Sphingobacterium faecium: 5.4-9.6 (more than 60% activity between pH 6.0 and 9.0. When pH is decreased to 5.4, about 35% of the initial activity is observed. When pH is increased to 9.6, about 40% of the relative activity remains) [Zhang 2017]
Temperature optimum in Sphingobacterium faecium: 30 °C [Zhang 2014a, Zhang 2017]
Temperature range in Sphingobacterium faecium: 20-40 °C (more than 80% activity between 20 and 40°C, the activity decreases sharply with temperature above 35°C, and almost 60% of the activity remains at 50°C) [Zhang 2017]
pI in Sphingobacterium faecium: 6.5 (calculated from amino acid sequence) [Zhang 2017]
pH stability in Sphingobacterium faecium: 5-6.6 (the enzyme remains stable at pH 5.0-6.6 for 24 h) [Zhang 2014b]; 5.8-9 (after pre-incubation in different pH at 4°C for 24 h, the enzyme retains more than 60% of the initial enzyme activity between pH 5.8 and 9.0) [Zhang 2017]
Thermal stability in Sphingobacterium faecium: 50-60 °C (the enzyme activity decreases significantly at 55 and 60°C, and 67.8% of enzyme activity is maintained when the enzyme is incubated at 50°C for 120 min) [Zhang 2014b]; 40-60 °C (After 180 min at 40°C, the enzyme shows more than 90% of the initial activity. Nearly 20% activity is lost after pre-incubation at 50°C for 180 min, and the halflife of the enzyme at 60 °C is about 170 min) [Zhang 2017]
Cloning in Sphingobacterium faecium: expressed in Escherichia coli BL21(DE3) cells [Zhang 2017]
Purification in Sphingobacterium faecium: High Q IEX column chromatography, hydroxyapatite column chromatography, and Sephadex G 75 gel filtration [Zhang 2014b]; Ni-NTA column chromatography [Zhang 2017]
Names used in Sphingobacterium faecium: G3DH [Zhang 2014a, Zhang 2014b, Zhang 2017]; glucoside 3-dehydrogenase [Zhang 2014a, Zhang 2014b, Zhang 2017]

Protein in Flavobacterium saccharophilum: studied in [Takeuchi 1986, Takeuchi 1988]
Substrates and products in Flavobacterium saccharophilum: 1,5-anhydro-D-glucitol + acceptor -> 1,3,5-dehydro-D-glucitol + reduced acceptor [Takeuchi 1986, Takeuchi 1988]; alpha-methyl-D-glucoside + acceptor -> 3-keto-alpha-methyl-glucoside + reduced acceptor [Takeuchi 1986, Takeuchi 1988]; cellobiose + acceptor -> ? [Takeuchi 1986, Takeuchi 1988]; D-glucose + acceptor -> 3-ketoglucose + reduced acceptor [Takeuchi 1986, Takeuchi 1988]; lactobionate + acceptor -> ? [Takeuchi 1986]; lactose + acceptor -> ? [Takeuchi 1986, Takeuchi 1988]; methyl-alpha-D-galactoside + acceptor -> ? [Takeuchi 1986]; methyl-beta-D-glucose + acceptor -> 3-keto-methyl-beta-D-glucose + reduced acceptor [Takeuchi 1986]; p-nitrophenylvalidamine + acceptor -> p-nitrophenyl-3-ketovalidamine + reduced acceptor [Takeuchi 1986, Takeuchi 1988]; p-nitrophenylvalienamine + acceptor -> p-nitrophenyl-3-ketovalienamine + reduced acceptor [Takeuchi 1986, Takeuchi 1988]; sucrose + acceptor -> 3-dehydro-alpha-D-glucosyl-beta-D-fructofuranoside + reduced acceptor (2,6-dichlorophenolindophenol as electron acceptor) [Takeuchi 1986]; sucrose + acceptor -> 3-dehydro-alpha-D-glucosyl-beta-D-fructofuranoside + reduced acceptor (ferricyanide as electron acceptor) [Takeuchi 1986]; sucrose + acceptor -> 3-dehydro-alpha-D-glucosyl-beta-D-fructofuranoside + reduced acceptor (acts on carbohydrates of hexopyranose C-1 chair form with a hemiacetal oxygen or sulfur at C-1, an equatorial hydroxy group at C-3 and a CH2OH group at C-5, equatorial configuration at C-2 and C-4 is preferred to an axial configuration) [Takeuchi 1986]; sucrose + acceptor -> 3-dehydro-alpha-D-glucosyl-beta-D-fructofuranoside + reduced acceptor (electron acceptor phenazine methosulfate) [Takeuchi 1986]; trehalose + acceptor -> ? [Takeuchi 1986, Takeuchi 1988]; validoxylamine A + acceptor -> 3-ketovalidoxylamine A + reduced acceptor (fungicide) [Takeuchi 1986, Takeuchi 1988]; beta-methyl-D-glucoside + acceptor -> 3-keto-beta-methyl-D-glucoside + reduced acceptor [Takeuchi 1988]; p-nitrophenyl 1-thio-beta-D-glucoside + acceptor -> p-nitrophenyl-1-thio-3-dehydro-beta-D-glucoside + reduced acceptor [Takeuchi 1988]; p-nitrophenyl alpha-D-glucoside + acceptor -> p-nitrophenyl-3-dehydro-alpha-D-glucoside + reduced acceptor [Takeuchi 1988]; sucrose + acceptor -> 3-dehydro-alpha-D-glucosyl-beta-D-fructofuranoside + reduced acceptor (cytochrome c551 as physiological H-acceptor, membrane-bound) [Takeuchi 1988]; TDP-glucose + acceptor -> TDT-3-dehydro-D-glucose + reduced acceptor [Takeuchi 1988]
Substrates and products in Flavobacterium saccharophilum: UDP-glucose + acceptor -> UDP-3-dehydro-D-glucose + reduced acceptor [Takeuchi 1988]
Cofactors in Flavobacterium saccharophilum: FAD (flavoprotein) [Takeuchi 1986, Takeuchi 1988]
Metals and ions in Flavobacterium saccharophilum: Fe2+ (non-heme iron sulfur protein) [Takeuchi 1988]
Inhibitors (-) in Flavobacterium saccharophilum: Ca2+ (not) [Takeuchi 1986]; Cu2+ (slight) [Takeuchi 1986]; Hg2+ [Takeuchi 1986, Takeuchi 1988]; Mn2+ (slight inhibition) [Takeuchi 1986]; PCMB [Takeuchi 1986]; Mn2+ [Takeuchi 1988]; not: iodoacetic acid, NEM or DTNB [Takeuchi 1988]; PCMB (no protection by substrate) [Takeuchi 1988]
KM in Flavobacterium saccharophilum: 0.12 mM for D-glucose [Takeuchi 1986]; 1.1 mM for validoxylamine A [Takeuchi 1986]
Specific activity in Flavobacterium saccharophilum: 2.94 µmol/min/mg (validoxylamine A) [Takeuchi 1986]
Localisation in Flavobacterium saccharophilum: membrane [Takeuchi 1986]; cytoplasm [Takeuchi 1988]
Subunits in Flavobacterium saccharophilum: tetramer (4 * 66000, SDS-PAGE) [Takeuchi 1986]; monomer (1 * 66000, SDS-PAGE) [Takeuchi 1988]
Molecular weight in Flavobacterium saccharophilum: 66000 Da (4 * 66000, SDS-PAGE) [Takeuchi 1986]; 270000 Da (gel filtration) [Takeuchi 1986]; 65000 Da (gel filtration) [Takeuchi 1988]; 66000 Da (1 * 66000, SDS-PAGE) [Takeuchi 1988]
pH optimum in Flavobacterium saccharophilum: 6 (with 2,6-dichlorphenolindophenol as acceptor) [Takeuchi 1986, Takeuchi 1988]; 9 (phenazine methosulfate or 3-(4,5-dimethyl-2-thiazolyl)-2,5-di-phenyl-2H-tetrazolium as acceptor) [Takeuchi 1986]; 7 (ferricytochrome c551) [Takeuchi 1988]; 8-9 (phenazine methosulfate and 2,6-dichlorphenolindophenol as acceptor) [Takeuchi 1988]
Temperature optimum in Flavobacterium saccharophilum: 30 °C (enzyme assay) [Takeuchi 1986]
Names used in Flavobacterium saccharophilum: D-glucoside 3-dehydrogenase [Takeuchi 1986, Takeuchi 1988]

Protein in Agaricus bisporus: studied in [Morrison 1999]
Substrates and products in Agaricus bisporus: cellobiose + acceptor -> ? (inducer of glucose 3-dehydrogenase) [Morrison 1999]; D-galactose + acceptor -> 3-dehydro-D-galactose + reduced acceptor [Morrison 1999]; D-glucose + acceptor -> 3-ketoglucose + reduced acceptor (inducer of glucose 3-dehydrogenase) [Morrison 1999]; D-xylose + acceptor -> ? [Morrison 1999]; L-arabinose + acceptor -> ? [Morrison 1999]; maltose + acceptor -> ? [Morrison 1999]; sucrose + acceptor -> 3-dehydro-alpha-D-glucosyl-beta-D-fructofuranoside + reduced acceptor (poor substrate) [Morrison 1999]
KM in Agaricus bisporus: 1.83 mM for D-glucose [Morrison 1999]; 2.31 mM for D-cellobiose [Morrison 1999]; 12.6 mM for sucrose [Morrison 1999]; 13.8 mM for D-maltose [Morrison 1999]; 22.4 mM for L-arabinose [Morrison 1999]; 26.1 mM for D-galactose [Morrison 1999]; 28 mM for D-xylose [Morrison 1999]
kcat in Agaricus bisporus: 59 s-1 for sucrose [Morrison 1999]; 141 s-1 for D-cellobiose [Morrison 1999]; 143 s-1 for D-glucose [Morrison 1999]; 145 s-1 for D-galactose [Morrison 1999]; 154 s-1 for D-maltose [Morrison 1999]; 200 s-1 for D-xylose [Morrison 1999]; 239 s-1 for L-arabinose [Morrison 1999]
Specific activity in Agaricus bisporus: 149 µmol/min/mg (carbon source: D-glucose) [Morrison 1999]
Localisation in Agaricus bisporus: extracellular [Morrison 1999]
Subunits in Agaricus bisporus: monomer (1 * 55000, SDS-PAGE) [Morrison 1999]
Molecular weight in Agaricus bisporus: 55000 Da (1 * 55000, SDS-PAGE) [Morrison 1999]; 57000 Da (gel filtration) [Morrison 1999]
Names used in Agaricus bisporus: glucose 3-dehydrogenase [Morrison 1999]

Protein in Sphingobacterium faecium DSM 11690: ZJF-D6 [Zhang 2014a]; ZJF-D6 CCTCC M 2013251 [Zhang 2014b]; A0A140CUL9 (ZJF-D6) [Zhang 2017]
Substrates and products in Sphingobacterium faecium DSM 11690: 2-deoxy-D-glucose + 2,6-dichlorophenolindophenol -> 3-dehydro-2-deoxy-D-glucose + reduced 2,6-dichlorophenolindophenol [Zhang 2014a]; alpha-methyl-D-glucoside + 2,6-dichlorophenolindophenol -> methyl 3-dehydro-alpha-D-glucoside + reduced 2,6-dichlorophenolindophenol [Zhang 2014a]; lactose + 2,6-dichlorophenolindophenol -> 4-O-beta-D-xylo-hexopyranosyl-4-ulose-beta-D-glucopyranose + reduced 2,6-dichlorophenolindophenol [Zhang 2014a]; sucrose + 2,6-dichlorophenolindophenol -> 3-dehydro-alpha-D-glucosyl-beta-D-fructofuranoside + reduced 2,6-dichlorophenolindophenol [Zhang 2014a]; D-glucose + 2,6-dichlorophenolindophenol -> 2-dehydro-D-glucose + reduced 2,6-dichlorophenolindophenol [Zhang 2014b]; D-xylose + 2,6-dichlorophenolindophenol -> ? (3.1% activity compared to D-glucose) [Zhang 2014b]; L-arabinose + 2,6-dichlorophenolindophenol -> ? (4.4% activity compared to D-glucose) [Zhang 2014b]; maltose + 2,6-dichlorophenolindophenol -> 4-O-alpha-D-ribo-hexopyranosyl-3-ulose-beta-D-glucopyranose + reduced 2,6-dichlorophenolindophenol (58% activity compared to D-glucose) [Zhang 2014b]; enzyme activity is low with L-arabinose and D-xylose, and with 3-O-methyl-D-glucose, D-mannitol, D-mannose, sucralose and D-sorbitol giving no activity [Zhang 2014b]; 2-deoxy-D-glucose + 2,6-dichlorophenolindophenol -> 3-dehydro-2-deoxy-D-glucose + reduced 2,6-dichlorophenolindophenol (43.2% activity compared to D-glucose) [Zhang 2017]; alpha-methyl-D-glucoside + 2,6-dichlorophenolindophenol -> methyl 3-dehydro-alpha-D-glucoside + reduced 2,6-dichlorophenolindophenol (98.8% activity compared to D-glucose) [Zhang 2017]; cellobiose + 2,6-dichlorophenolindophenol -> 4-O-beta-D-xylo-hexopyranosyl-3-ulose-beta-D-glucopyranose + reduced 2,6-dichlorophenolindophenol (105.9% activity compared to D-glucose) [Zhang 2017]; D-fructose + 2,6-dichlorophenolindophenol -> ? + reduced 2,6-dichlorophenolindophenol (36.5% activity compared to D-glucose) [Zhang 2017]; maltose + 2,6-dichlorophenolindophenol -> 4-O-alpha-D-ribo-hexopyranosyl-3-ulose-beta-D-glucopyranose + reduced 2,6-dichlorophenolindophenol (123.5% activity compared to D-glucose) [Zhang 2017]

Protein in Halomonas sp.: studied in [Kojima 2001, Hamafuji 2002]; obsolete genus name: Deleya [Sode 2000]
Substrates and products in Halomonas sp.: 1,5-anhydro-D-glucitol + acceptor -> 1,3,5-dehydro-D-glucitol + reduced acceptor (ferricyanide as acceptor; product: ferricyanide as electron acceptor) [Sode 2000]; 1,5-anhydro-D-glucitol + acceptor -> 1,3,5-dehydro-D-glucitol + reduced acceptor [Hamafuji 2002]; arbutin + acceptor -> ? [Hamafuji 2002]; N-carbamoyl-beta-D-glucopyranosylamine + acceptor -> ? [Hamafuji 2002]; sucrose + acceptor -> 3-dehydro-alpha-D-glucosyl-beta-D-fructofuranoside + reduced acceptor [Hamafuji 2002]; trehalose + acceptor -> ? [Hamafuji 2002]
Cofactors in Halomonas sp.: FAD [Hamafuji 2002]
pH optimum in Halomonas sp.: 7 (1,5-anhydro-D-glucitol with potassium ferricyanide as electron acceptor) [Sode 2000]
Temperature optimum in Halomonas sp.: 25 °C (enzyme electrochemical preparation) [Sode 2000]
Renaturation in Halomonas sp.: regeneration via electrochemical methods using potassium ferricyanide as an electron mediator [Sode 2000]
Application in Halomonas sp.: analysis (amperometic enzyme electrode for sugar detection) [Hamafuji 2002]
Names used in Halomonas sp.: glucose 3-dehydrogenase [Kojima 2001, Sode 2000]

Protein in Stenotrophomonas maltophilia: CCTCC M 204024 [Zhang 2006]; studied in [Zhang 2009]
Substrates and products in Stenotrophomonas maltophilia: D-galactose + acceptor -> 3-dehydro-D-galactose + reduced acceptor [Zhang 2006]; D-glucose + acceptor -> 3-dehydro-D-glucose + reduced acceptor [Zhang 2006]
Specific activity in Stenotrophomonas maltophilia: 0.244 µmol/min/mg [Zhang 2009]
pH optimum in Stenotrophomonas maltophilia: 7.5 [Zhang 2006]; 6 (assay at) [Zhang 2009]
pH range in Stenotrophomonas maltophilia: 6-7 [Zhang 2006]
Temperature optimum in Stenotrophomonas maltophilia: 25 °C (assay at) [Zhang 2009]
Names used in Stenotrophomonas maltophilia: G3DH [Zhang 2006, Zhang 2009]; glucoside 3-dehydrogenase [Zhang 2006, Zhang 2009]

Protein in Halomonas sp. alpha-15: studied in [Kojima 2001, Hamafuji 2002]; obsolete genus name: Deleya [Sode 2000]
Substrates and products in Halomonas sp. alpha-15: 1,5-anhydro-D-glucitol + acceptor -> 1,3,5-dehydro-D-glucitol + reduced acceptor (ferricyanide as acceptor; product: ferricyanide as electron acceptor) [Sode 2000]; 1,5-anhydro-D-glucitol + acceptor -> 1,3,5-dehydro-D-glucitol + reduced acceptor [Hamafuji 2002]; arbutin + acceptor -> ? [Hamafuji 2002]; N-carbamoyl-beta-D-glucopyranosylamine + acceptor -> ? [Hamafuji 2002]; sucrose + acceptor -> 3-dehydro-alpha-D-glucosyl-beta-D-fructofuranoside + reduced acceptor [Hamafuji 2002]; trehalose + acceptor -> ? [Hamafuji 2002]

Protein in Agaricus bisporus D649: studied in [Morrison 1999]
Substrates and products in Agaricus bisporus D649: cellobiose + acceptor -> ? (inducer of glucose 3-dehydrogenase) [Morrison 1999]; D-galactose + acceptor -> 3-dehydro-D-galactose + reduced acceptor [Morrison 1999]; D-glucose + acceptor -> 3-ketoglucose + reduced acceptor (inducer of glucose 3-dehydrogenase) [Morrison 1999]; maltose + acceptor -> ? [Morrison 1999]; sucrose + acceptor -> 3-dehydro-alpha-D-glucosyl-beta-D-fructofuranoside + reduced acceptor (poor substrate) [Morrison 1999]

References:
[Hayano 1967] Hayano, K.; Fukui, S. Purification und properties of 3-ketosucrose-forming enzyme from the cells of Agrobacterium tumefaciens (1967), J. Biol. Chem., 242, 3665-3672.
[Van Beeumen 1975] Van Beeumen, J.; De Ley, J. Hexopyranoside: cytochrome c oxidoreductase from Agrobacterium (1975), Methods Enzymol., 41, 153-158.
[Chern 1974] Chern, C.K.; Fukui, S. A rapid method for purification of D-glycoside 3-dehydrogenase (1974), Agric. Biol. Chem., 38, 2039-2040.
[Takeuchi 1986] Takeuchi, M.; Ninomiya, K.; Kawabata, K.; Asano, N.; Kameda, Y.; Matsui, K. Purification and properties of glucoside 3-dehydrogenase from Flavobacterium saccharophilum (1986), J. Biochem., 100, 1049-1055.
[Takeuchi 1988] Takeuchi, M.; Asano, N.; Kameda, Y.;Matsui, K. Purification and properties of soluble D-glucoside 3-dehydrogenase from Flavobacterium saccharophilum (1988), Agric. Biol. Chem., 52, 1905-1912.
[Kojima 2001] Kojima, K.; Tsugawa, W.; Sode, K. Cloning and Expression of glucose 3-dehydrogenase from Halomonas sp. alpha-15 in Escherichia coli (2001), Biochem. Biophys. Res. Commun., 282, 21-27.
[Morrison 1999] Morrison, S.C.; Wood, D.A.; Wood, P.M. Characterization of a glucose 3-dehydrogenase from the cultivated mushroom (Agaricus bisporus) (1999), Appl. Microbiol. Biotechnol., 51, 58-64.
[Schuerman 1997] Schuerman, P.L.; Liu, J.S.; Mou, H.; Dandekar, A.M. 3-Ketoglycoside-mediated metabolism of sucrose in E. coli as conferred by genes from Agrobacterium tumefaciens (1997), Appl. Microbiol. Biotechnol., 47, 560-565.
[Sode 2000] Sode, K.; Sugiura, H.; Tsugawa, W.; Watazu, Y.; Hamafuji, T. Enzyme electrochemical preparation of a 3-keto derivative of 1,5-anhydro-D-glucitol using glucose-3-dehydrogenase (2000), Appl. Biochem. Biotechnol., 84-86, 947-954.
[Hamafuji 2002] Hamafuji, T.; Takano, Y.; Tsugawa, W.; Sode, K. Multi-sugar analysis system using a novel glucose-3-dehydrogenase electrode (2002), Instrumentation Sci. Technol., 30, 97-105.
[Zhang 2006] Zhang, J.F.; Zheng, Y.G.; Xue, Y.P.; Shen, Y.C. Purification and characterization of the glucoside 3-dehydrogenase produced by a newly isolated Stenotrophomonas maltrophilia CCTCC M 204024 (2006), Appl. Microbiol. Biotechnol., 71, 638-645.
[Zhang 2009] Zhang, J.; Zheng, Y.; Shen, Y. Study on optimal production of 3-ketovalidoxylamine A C-N lyase and glucoside 3-dehydrogenase by a newly isolated Stenotrophomonas maltrophilia (2009), Afr. J. Biotechnol., 8, 5482-5488.
[Zhang 2014a] Zhang, J.; Chen, W.; Ke, W.; Chen, H. Screening of a glucoside 3-dehydrogenase-producing strain, Sphingobacterium faecium, based on a high-throughput screening method and optimization of the culture conditions for enzyme production (2014), Appl. Biochem. Biotechnol., 172, 3448-3460.
[Zhang 2014b] Zhang, J.F.; Yang, B.; Chen, W.; Chen, J. Purification and characterization of the glucoside 3-dehydrogenase produced by a newly isolated Sphingobacterium faecium ZJF-D6 CCTCC M 2013251 (2014), Appl. Biochem. Biotechnol., 172, 3913-3925.
[Zhang 2017] Zhang, J.F.; Chen, W.Q.; Chen, H. Gene cloning and expression of a glucoside 3-dehydrogenase from Sphingobacterium faecium ZJF-D6, and used it to produce N-p-nitrophenyl-3-ketovalidamine (2017), World J. Microbiol. Biotechnol., 33, 21.